# Prostaglandin I2
Organism: Mus musculus

Receptors in cell-cell communication lists:
1. Ptgir (Prostacyclin receptor): listed by MEBOCOST; metabolite receptor